Organism: Glaciecola sp. HTCC2999
Source: RegPrecise 3
Regulator type: Transcription factor
Regulation mode: repressor
Size: 2 genes in 2 operons
Method: comparative genomics reconstruction; positions are relative to the first gene's start codon

Regulated operons:
Operon omr1
  Site: GTAATGTGATATTATAACATTTC at -53 (score 6.3)
  omr1 (GHTCC_010100001624): Zinc-regulated outer membrane receptor
Operon PF03203
  Site: TTTATGTTATACTATAACATCGA at -49 (score 6.3)
  PF03203 (GHTCC_010100002164): MerC-like membrane protein

Regulon: Zur regulon
Biological process: Zinc homeostasis
Effector: Zinc ion, (Zn2+)
Regulator family: FUR
Regulog: Zur - Alteromonadales
